Possible Homo sapiens genes, matched automatically to the figure's text: RFC4, RFC3, RFC2, RFC5

Caption: The loading of 9-1-1 at RPA-coated gaps, generated during NER of DNA damage, activates Mec1. The various types of phosphorylations by Mec1 are indicated with arrows, but not all targets are shown. The Ddc1-only bypass pathway of Mec1 activation, surrounded by a dotted line, is only operative at low salt in vitro and appears not to operate in the cell, unless Mec1 and Ddc1 are artificially colocalized by protein fusions []. Multiple Mec1-phosphorylated Rad53 proteins bind the mediator Rad9, and undergo transphosphorylation to complete full activation of Rad53. The S. cerevisiae factors are shown. Note that S. cerevisiae Rad9 is a mediator protein, and human Rad9 a clamp protein ().
Paper: A tale of two tails: Activation of DNA damage checkpoint kinase Mec1/ATR by the 9-1-1 clamp and by Dpb11/TopBP1. Vasundhara M. Navadgi-Patil, et al. DNA Repair (Amst). ;8(9):996-1003. PMC2725207, Figure 3
Pathway figure: Tale of two tails: Activation of DNA damage checkpoint kinase Mec1/ATR by the 9-1-1 clamp and by Dpb11/TopBP1
